Reaction: Sm (D18:1/16:1), Sphingomyelin [side 1] = Sm (D18:1/16:1), Sphingomyelin [side 2]
Mass and charge balanced. Transport between compartments.
Compounds:
- Sm (D18:1/16:1), Sphingomyelin (MNXM744889; biggM:sphmyln181161_hs), C39H78N2O6P, charge 1, SMILES CCCCCC/C=C/CCCCCCCC(=O)NC(COP(=O)(O)OCC[N+](C)(C)C)C(O)/C=C/CCCCCCCCCCCCC

The same reaction in each source database:
- BiGG: Sm (D18:1/16:1), Sphingomyelin [model boundary] = Sm (D18:1/16:1), Sphingomyelin [extracellular]
- BiGG: Sm (D18:1/16:1), Sphingomyelin [extracellular] = Sm (D18:1/16:1), Sphingomyelin [cytosol]

Names: Exchange of Sphingomyelin (D18:1/16:1); Transport of Sphingomyelin (D18:1/16:1)

Source identifiers: BiGG EX_sphmyln181161_hs_e, BiGG SPHMYLN181161_hs_SECt
MetaNetX MNXR157104
